SDHD (Homo sapiens): relations recorded in Comparative Toxicogenomics Database
Gene-to-gene relations here were derived automatically, often by joining two papers through a shared chemical. They need not mean that one gene acts on the other.

SDHD has its expression controlled by INS [PMID 28628672].
SDHD has its state changed by AQP7 [PMID 11972053, 32406909]; AQP9 [PMID 11972053, 19341753, 32406909]; AS3MT [PMID 28537708, 32406909]; CTSL [PMID 23968587, 32406909]; GSTO1 [PMID 16930657, 32406909]; PNP [PMID 12928150, 19248796, 32406909]; SLCO1B1 [PMID 16479312, 32406909].
SDHD is affected by 2,3,7,8-tetrachlorodibenzodioxine [PMID 17101203, 23152189]; 2-methylcholine [PMID 21179406]; 3-isobutyl-1-methyl-7H-xanthine [PMID 28628672]; 4-chlorobiphenyl [PMID 25417049]; 5-fluorouracil [PMID 34151400]; CGP 52608 [PMID 28238834]; Lactic Acid [PMID 30851411]; aflatoxin B1 [PMID 27153756]; arsenite(3-) [PMID 32406909]; atrazine [PMID 22378314, 25929836]; bisphenol F [PMID 28628672]; cadmium atom [PMID 35301059]; cyclosporin A [PMID 20106945, 25562108]; dexamethasone [PMID 28628672]; dicrotophos [PMID 28302478]; doxorubicin [PMID 29803840]; indometacin [PMID 28628672]; ozone [PMID 35430440]; paracetamol [PMID 29067470, 31059760]; zidovudine [PMID 16894629].
SDHD is in a complex with G3BP1; RORA.